Tricarboxylic acid cycle in Parafrankia sp. (strain EAN1pec)

Class: Carbohydrate metabolism

Sub-pathway: succinate from succinyl-CoA (ligase route)
Step 1 of 1: Succinate--CoA ligase [ADP-forming] subunit beta, gene sucC (Franean1_5980), UniProt A8LAW3, EC 6.2.1.5
  succinyl-CoA + ADP + phosphate => succinate + ATP + CoA [RHEA:17661]
  succinyl-CoA + GDP + phosphate => GTP + succinate + CoA [RHEA:22120]
  Cofactors: Mg(2+)
  Function: Succinyl-CoA synthetase functions in the citric acid cycle (TCA), coupling the hydrolysis of succinyl-CoA to the synthesis of either ATP or GTP and thus represents the only step of substrate-level phosphorylation in the TCA. The beta subunit provides nucleotide specificity of the enzyme and binds the substrate succinate, while the binding sites for coenzyme A and phosphate are found in the alpha subunit.
  Evidence for the pathway: by sequence model
